Organisms with evidence: Arabidopsis thaliana, Anchusa officinalis
Source: PlantCyc 17.0

Reactions in order:
1. L-tyrosine + 2-oxoglutarate <=> 3-(4-hydroxyphenyl)pyruvate + L-glutamate (EC 2.6.1.1, 2.6.1.57, 2.6.1.5, 2.6.1.27)
   enzyme: aromatic-amino-acid transaminase [Arabidopsis thaliana], encoded by ACS12 (AT5G51690); evidence: PMID 12968022. Note: When recombinantly expressed in E. coli, this enzyme was shown not to have ACS activity.
   enzyme: L-tyrosine:2-oxoglutarate aminotransferase [Arabidopsis thaliana], encoded by TAA1 (AT1G70560); evidence: PMID 18394996, 18394997. Note: The TAA1 protein is involved in the formation of indole-3-pyruvate, a precursor to indole-3-acetate (IAA), a biologically important auxin that acts as a phytohormone in many plant species [PMID 18394996, 18394997, 15749753]. In vitro assays reveal that this pyridoxal 5'-phosphate (PLP)-dependent aminotransferase can act on a number of different L-amino acids, including L-phenylalaine, L-tyrosine, L-leucine, L-alanine, L-methionine, and L-glutamine using either pyruvate or 2-oxoglutarate as a cosubstrate. However, enzymatic assays, in silico docking experiments, and mutant phenotypic analyses all suggest that L-tryptophan is the in vivo substrate for this enzyme [PMID 18394996, 18394997]. TAA1 has a Km of 0.29 mM and a Vmax of 12.9 μM/min when tested with L-tryptophan and pyruvate. It is unclear whether pyruvate or 2-oxoglutarate is the more biologically relevant cosubstrate for this enzyme. The gene encoding this protein was identified in screens for shade avoidance mutants and mutants with a weak ethylene insensitivity suggesting that the auxin synthesized through a TAA1-mediated pathway is particularly important for the responses to specific environmental and hormonal stimuli. In addition, normal developmental processes, such as embryogenesis, that require proper auxin levels, are disrupted when TAA1 and one or more of its closely related family members (i.e. TAR1 and TAR2) are knocked-out in Arabidopsis plants. This enzyme activity appears to be widely distributed in the plant kingdom, based on the ability of enzymatic extracts from 30 different species distributed among 16 families, to catalyze the formation of IPA in a transaminase reaction. Three species of algae also have this activity.
   enzyme: tyrosine aminotransferase [Anchusa officinalis], gene not recorded; inhibited by α-aminooxy-β-phenylpropanoate, carboxymethoxylamine, (R)-3-(3,4-dihydroxyphenyl)lactate
   enzyme: L-tyrosine transaminase [Berberis stolonifera], gene not recorded; activated by pyridoxal 5'-phosphate. Note: L-tyrosine and L-dopa transamination were first reported from Papaver somniferum. A later study found that both activities occur in cell cultures of a large number of species known to produce isoquinoline alkaloids. Activity was highest in Berberis wilsoniae, Berberis stolonifera, Thalictrum delavayi and Meconopsis cambrica. The enzyme from Berberis stolonifera was partially purified and assayed in the presence of pyridoxal 5'-phosphate and 2-oxoglutarate. The enzyme had a pH optimum of 7.5, and was slightly less active with L-dopa (85%) compared with L-tyrosine.
   enzyme: tyrosine aminotransferase [Anchusa officinalis], gene not recorded; inhibited by (R)-3-(3,4-dihydroxyphenyl)lactate, α-aminooxy-β-phenylpropanoate, carboxymethoxylamine
   enzyme: tyrosine aminotransferase [Prunella vulgaris], encoded by tat; located in cytosol; evidence: PMID 28687763. Note: A tyrosine aminotransferase involved in rosmarinic acid biosynthesis was isolated from Prunella vulgaris, a popular medicinal plant. The gene encoding the protein was identified based on its homology to orthologous enzymes. Transcription occurred in all tested organs (roots, stems, leaves, and spikes), with the highest transcription in root tissues, followed by leaves. The enzyme was localized to the cytoplasm. The gene was cloned and expressed in Escherichia coli, and the recombinan enzyme was purified and characterized. The enzyme could use L-tyrosine, L-phenylalanine, and L-tryptophan to varying degrees as amino donors and use 2-oxoglutarate, pyruvate, oxaloacetate, and phenylpyruvate to diverse degrees as amino acceptors. However, with With 2-oxoglutarate as the amino acceptor, the enzyme had a clear preference for L-tyrosine. The catalytic efficiency (kcat/Km) for L-tyrosine was 20- and 23-fold greater than that of L-phenylalanine and L-tryptophan. By using an antisense/sense expression-based approach it was possible to show that reduced expression of the enzyme resulted in a decrease in rosmarinate levels by 36–92%.

Genes (3): ACS12, TAA1, tat

Pathway name: 3-(4-hydroxyphenyl)pyruvate biosynthesis

Identifier: PWY-5886
Pathway class: Aromatic Compound Biosynthesis
Part of: superpathway of plastoquinol biosynthesis
Expected taxonomic range: Archaea; Eukaryota; Bacteria
References: PMID 18023194

Summary:
The conversion of L-tyrosine to 3-(4-hydroxyphenyl)pyruvate by an aminotransferase is a common reaction, found in most organisms. In some organisms it is part of degradative pathways (as in L-tyrosine degradation I) while in others it is part of biosynthetic pathways (as in plastoquinol-9 biosynthesis I). 3-(4-hydroxyphenyl)pyruvate is an central precursor, which is used for the synthesis of primary metabolites such as plastoquinone-9 and vitamin E, both important quinones found in all oxygenic photosynthetic organisms, as well as secondary metabolites, such as (R)-rosmarinate.
